Pathway figure: Progress of Signaling Pathways, Stress Pathways and Epigenetics in the Pathogenesis of Skeletal Fluorosis
Paper: Progress of Signaling Pathways, Stress Pathways and Epigenetics in the Pathogenesis of Skeletal Fluorosis. Lichun Qiao, et al. Int J Mol Sci. 2021 Nov;22(21):11932. PMC8584317, F3
Possible Homo sapiens genes, matched automatically to the figure's text: TSC1, MTOR, EIF4E
Possible Mus musculus genes, matched automatically to the figure's text: Tsc1, Mtor, Eif4e

Caption: PI3K/Akt/mTOR signaling pathway in the pathogenesis of skeletal fluorosis. S6K1: ribosomal protein S6 kinase β-1; 4EBP1: 4E binding protein 1; LC3: light chain 3; TSC1/2: tuberous sclerosis protein complex1/2.
